IMP biosynthesis via de novo pathway in Dichelobacter nodosus (strain VCS1703A)

Class: Purine metabolism

Sub-pathway: 5-amino-1-(5-phospho-D-ribosyl)imidazole-4-carboxamide from 5-amino-1-(5-phospho-D-ribosyl)imidazole-4-carboxylate
Step 1 of 2: Phosphoribosylaminoimidazole-succinocarboxamide synthase, gene purC (DNO_1112), UniProt A5EXP1, EC 6.3.2.6
  5-amino-1-(5-phospho-D-ribosyl)imidazole-4-carboxylate + L-aspartate + ATP = (2S)-2-[5-amino-1-(5-phospho-beta-D-ribosyl)imidazole-4-carboxamido]succinate + ADP + phosphate + 2 H(+) [RHEA:22628]
  Evidence for the pathway: by sequence model
